Organism: Arabidopsis thaliana
Source: PlantGSEA

Genes (37):
ALDH6B2, AT1G10900, AT1G60890, AT2G40116, AT4G08170, ATPI4K ALPHA, FAB1A, FAB1B, FAB1C, MIOX1, MIOX2, MIOX4, MIOX5, MIPS1, MIPS2, MIPS3, NPC1, NPC2, NPC4, PEN2, PEN3, PI-4KBETA1, PIP5K1, PIP5K2, PIP5K3,
PIP5K4, PIP5K5, PIP5K6, PIPK10, PIPK11, PIS1, PIS2, SAL1, TIM, TPI, VPS34, VTC4

Inositol phosphate metabolism

Gene set: KEGG_INOSITOL_PHOSPHATE_METABOLISM
NA
Authors: Liming Lai and Xijin Ge
Collection: KEGG
